MNXR175772: RXN-10450.c

Reaction: a jasmonate + H2O = tuberonate
Not balanced or not checked.
Compounds:
- a jasmonate (MNXM733251; chebi:136184), C12H17O3, charge -1, SMILES CC/C=C\CC1C(=O)CCC1CC(=O)[O-]
- H2O (WATER; mnx:WATER), H2O, charge 0, SMILES [H]O[H]
- tuberonate (MNXM736696; chebi:136182), C12H17O4, charge -1, SMILES O=C([O-])C[C@H]1CCC(=O)[C@H]1C/C=C\CCO

The same reaction in each source database:
- ModelSEED rxn20923 (RXN-10450.c): H2O + Jasmonic-Acids = 2 H+ + 12-Hydroxyjasmonates
